Lufenuron (CGA 184699): biotransformation pathway (enviPath, EAWAG-SOIL)

Under aerobic conditions the metabolic pathway involved cleavage of the benzoyl group to form the urea CGA 238277 that was in turn hydrolysed/metabolised to CGA 224443. Metabolites identified at levels greater than 10% from 14C-dichlorophenyl labelled lufenuron contain the intact dichlorophenyl ring and are designated CGA 238277 and CGA 224443. The maximum amount of CGA 238277 ([2,5-dichloro-4-(1,1,2,3,3,3-hexafluoro-propoxy)-phenyl-urea) observed was 31.8% AR (day 30), decreasing to 6% AR (100 days). Degradation of CGA 238277 proceeds via CGA 224443 (2,5-dichloro-4-(1,1,2,3,3,3-hexafluoro-propoxy)-phenylamine) which was formed at a maximum of 32.8% AR at the end of the study. Mineralisation from dichlorophenyl ring was low, within 2-15% AR after 149 and 360 days. Under aerobic conditions the major metabolite from the difluorophenyl ring was carbon dioxide formed in 53% yield at 90 days. It is postulated that the formation of CO2 proceeds via CGA 149772 (2,6-difluorobenzamide) and CGA 149776 (2,6-difluorobenzoic acid). Bound (unextracted) residues were 34% AR from the difluorophenyl ring at 90 days decreasing to 28% at 360 days. After 90 days unextracted residues reached 59% AR from the dichlorophenyl ring and increased to 70.9% (mean) at 360 days. The difference between the two studies suggests that the bound material is not parent lufenuron but is predominantly derived from the dichlorophenyl moiety. Due to that, van der Gaauw (2004) conducted a study for bound residues characterisation. The amounts of unextractable radioactivity produced in this study (44.5-49.1% AR at 90 days) were very similar to the levels found in the previous. In this study it was possible to conclude that the unextracted radioactivity is predominately associated with humin rather than the more mobile fulvic and humic acids. Moreover, the results of the extractability tests with various solvent systems are consistent with low bioavailability of lufenuron in soil.